Canonical and non-canonical Wnt signaling pathways.(Left) Unstimulated Wnt pathway results in constitutive Beta-catenin degradation
A growing field: the regulation of axonal regeneration by Wnt signaling. Armando L. Garcia, et al. Neural Regen Res. 2018 Jan;13(1):43-52. PMC5840987, Figure 1

Overview of canonical and non-canonical Wnt signaling pathways.(Left) Unstimulated Wnt pathway results in constitutive β-catenin degradation. Wnt stimulation stabilizes β-catenin leading to lymphoid enhancer factor 1 (LEF1)/T-cell factor (TCF) target gene expression. (Center) Wnt/Calcium pathway stimulated through Ryk and Ror2 co-receptor leading to cytoplasmic calcium release from the endoplasmic reticulum and NFAT mediated gene expression. (Right) Wnt/planar cell polarity pathway ativates small GTPases leading to actin cytoskeleton re-organization. LRP5/6: lipoprotein receptor related protein 5 or 6; Fzd: Frizzled; Dvl: Dishevelled; APC: adenomatous polyposis coli; CK1: casein kinase 1; Gsk3: glycogen synthase kinase 3; βTrcp: beta-transducin repeats-containing protein; Ror2: receptor tyrosine kinase-like orphan receptor 2; IP3: inositol 1,4,5-triphosphate; PKC: protein kinase C; NFAT: nuclear factor of activated T-cells; CaMKII: CaM kinase II; RhoA: Ras homolog gene family, member A.

Text mining of the figure suggests these Homo sapiens genes: CTNNB1, LRP5, LRP6, RYK, ROR2, GSK3B, RAC1, RHOA, APC, JUN
